2-Hydroxy-6-keto-2,4-heptadienoate
KEGG compound C06210
Also called: 2-Hydroxy-6-oxo-hept-2,4-dienoate

## Properties
  Formula: C7H8O4
  Exact mass: 156.0423
  Mol weight: 156.14

## Reactions
  2,3-Dihydroxytoluene + Oxygen <=> 2-Hydroxy-6-keto-2,4-heptadienoate (R04089, EC 1.13.11.2, 1.13.11.-)
  2-Hydroxy-2,4-pentadienoate + Acetate <=> 2-Hydroxy-6-keto-2,4-heptadienoate + H2O (R05138, EC 3.7.1.25)

## Pathways
  Xylene degradation (map00622)
  Metabolic pathways (map01100)
  Microbial metabolism in diverse environments (map01120)
  Degradation of aromatic compounds (map01220)

## Cross-references
  PubChem: 8458
  ChEBI: 90886
  J-GLOBAL: J2.761.908H
